nerolidol
Mesocricetus auratus, Comparative Toxicogenomics Database, MeSH C037055

Effects on cell and tissue processes:
- nerolidol inhibits the reaction [[9,10-Dimethyl-1,2-benzanthracene affects glutathione metabolic process] which results in decreased abundance of Glutathione], in Liver (PMID 35243731)
- nerolidol inhibits the reaction [[9,10-Dimethyl-1,2-benzanthracene affects glutathione metabolic process] which results in decreased abundance of Glutathione], in Plasma (PMID 35243731)
- nerolidol inhibits the reaction [[9,10-Dimethyl-1,2-benzanthracene affects glutathione metabolic process] which results in increased abundance of Glutathione], in Mouth Mucosa (PMID 35243731)
- nerolidol inhibits the reaction [[9,10-Dimethyl-1,2-benzanthracene affects L-ascorbic acid metabolic process] which results in decreased abundance of Ascorbic Acid], in Plasma (PMID 35243731)
- nerolidol inhibits the reaction [[9,10-Dimethyl-1,2-benzanthracene affects L-ascorbic acid metabolic process] which results in increased abundance of Ascorbic Acid], in Mouth Mucosa (PMID 35243731)
- nerolidol inhibits the reaction [[9,10-Dimethyl-1,2-benzanthracene affects lipid catabolic process] which results in decreased abundance of Lipid Peroxides], in Mouth Mucosa (PMID 35243731)
- nerolidol inhibits the reaction [[9,10-Dimethyl-1,2-benzanthracene affects lipid catabolic process] which results in decreased abundance of Thiobarbituric Acid Reactive Substances], in Mouth Mucosa (PMID 35243731)
- nerolidol inhibits the reaction [[9,10-Dimethyl-1,2-benzanthracene affects lipid catabolic process] which results in increased abundance of Lipid Peroxides], in Plasma (PMID 35243731)
- nerolidol inhibits the reaction [[9,10-Dimethyl-1,2-benzanthracene affects lipid catabolic process] which results in increased abundance of Thiobarbituric Acid Reactive Substances], in Plasma (PMID 35243731)
- nerolidol inhibits the reaction [[9,10-Dimethyl-1,2-benzanthracene affects vitamin E metabolic process] which results in decreased abundance of Vitamin E], in Plasma (PMID 35243731)
- nerolidol inhibits the reaction [[9,10-Dimethyl-1,2-benzanthracene affects vitamin E metabolic process] which results in increased abundance of Vitamin E], in Mouth Mucosa (PMID 35243731)
